Automatic matches of the figure's words to Homo sapiens gene names (unchecked): FOXM1, BTG4, ATR, PHGDH, SMC3, CEP126, TPX2, RPRM, ECT2, TTK, NUDT6, TRIM71, CENPK, PCLAF, E2F7, TICRR, TUBB4A, CLSPN, CENPA, SASS6, FANCM, CENPT, ASPM, FGFR3, PLK4, MTBP, CCNB2, NCAPG, VEGFA, MYB, PBK, COL4A6, ANLN, TUBB2B, CENPF, CCNF, NTRK2, DDIT4, BDNF, GNB3, PDGFD, ITGB3, BRCA1, LAMA2, ANGPT4, TNN, ITGB8, LAMB3, LPAR3, LAMA3

Caption: Correlation analysis among transcriptome, metabolomics data, and serum indicators. (A): Network diagram illustrated correlation between TOP20 differential metabolites and differential genes in cell cycle signaling pathway. (B): Network diagram illustrated correlation between TOP20 differential metabolites and differential genes in PI3K-Akt signaling pathway. (C): Correlation analysis between differential genes from PI3K-Akt pathways and serum indicators. Asterisks indicate the level of statistical significance: * p < 0.05, ** p < 0.01
Paper: High-Fiber Diet Supplemented with N-Carbamylglutamate Modulates Uterine Microbiota, Metabolites, and Transcriptome to Improve Reproductive Efficiency in Sows. Yaxu Liang, et al. Antioxidants (Basel). 2026 May;15(5). PMC13203796, F7
Pathway figure: Correlation analysis among transcriptome, metabolomics data, and serum indicators
